MNXR170883: reaction in the MetaNetX namespace

Reaction: GDP (MNXM1103285) + glyoxal (MNXM11726) = N(2)-(1-hydroxy-2-oxoethyl)-GDP (MNXM746500)
Mass and charge balanced.

The same reaction in each source database:
- Rhea 57228: glyoxal + GDP = N(2)-(1-hydroxy-2-oxoethyl)-GDP
